EC 3.4.22.1: cathepsin B (BRENDA) (part 16 of 17)
Reaction: Hydrolysis of proteins with broad specificity for peptide bonds. Preferentially cleaves -Arg-Arg-/- bonds in small molecule substrates (thus differing from cathepsin L). In addition to being an endopeptidase, shows peptidyl-dipeptidase activity, liberating C-terminal dipeptides

Protein in Angiostrongylus cantonensis: studied in [Han 2011]
Natural substrates and products in Angiostrongylus cantonensis: ovalbumin + H2O -> ? [Han 2011]
Substrates and products in Angiostrongylus cantonensis: N-benzyloxycarbonyl-L-Arg-L-Arg-7-amido-4-methylcoumarin + H2O -> N-benzyloxycarbonyl-L-Arg-L-Arg + 7-amino-4-methylcoumarin [Han 2011]
Activators (+) in Angiostrongylus cantonensis: L-cysteine (cathepsin B is activated at 22°C for 5 min in 100 mM sodium acetate, 1 mM DTT, 2 mM EDTA, 4 mM cysteine, pH 5.5) [Han 2011]
Inhibitors (-) in Angiostrongylus cantonensis: cystatin (the enzyme retains 10% and 5% of its initial activity, after 30 min of incubation at 37°C, in the presence of 75 and 100 nM recombinant cystatin, respectively) [Han 2011]
IC50 in Angiostrongylus cantonensis: 0.06 mM for cystatin (at pH 5.0 and 37°C) [Han 2011]
Source tissue in Angiostrongylus cantonensis: adult [Han 2011]; larva (the enzyme is expressed significantly higher in the fourth-stage larvae and the fifth-stage larvae than that in the third-stage larvae and adult worms) [Han 2011]
Subunits in Angiostrongylus cantonensis: x * 40000, SDS-PAGE [Han 2011]; x * 40850, calculated from amino acid sequence [Han 2011]
Molecular weight in Angiostrongylus cantonensis: 40000 Da (x * 40000, SDS-PAGE) [Han 2011]; 40850 Da (x * 40850, calculated from amino acid sequence) [Han 2011]
pH optimum in Angiostrongylus cantonensis: 5 [Han 2011]
pH range in Angiostrongylus cantonensis: 4-6 (there is 60% activity at pH 4.0. The activity decreases significantly below pH 4.0 or above pH 5.0, and 5% activity is detected at pH 6.0) [Han 2011]
Temperature optimum in Angiostrongylus cantonensis: 37 °C [Han 2011]
Temperature range in Angiostrongylus cantonensis: 17-57 °C (the activity is relatively stable at 17°C and 27°C, retaining about 95% and 98% activity, respectively. The relative activities at 47°C and 57°C are 31% and 13% of that at 37°C, respectively) [Han 2011]
Thermal stability in Angiostrongylus cantonensis: 99 °C (the activity drops dramatically within the first 30 min and 70% activity is lost after 30 min of incubation at 99°C) [Han 2011]
Cloning in Angiostrongylus cantonensis: expressed in Escherichia coli BL21(DE3) cells [Han 2011]
Purification in Angiostrongylus cantonensis: Talon affinity column chromatography [Han 2011]
Names used in Angiostrongylus cantonensis: CPB [Han 2011]

Protein in Uronema marinum: Q6SSE0 [Lim 2005]
Substrates and products in Uronema marinum: Z-arginyl-arginyl-7-amido-4-methylcoumarin + H2O -> Z-Arg-Arg + 7-amino-4-methylcoumarin (37°C, pH 5.5, 5 mM DTT) [Lim 2005]
Inhibitors (-) in Uronema marinum: 1,10-phenanthroline (66% remaining activity at 1 mM, 68% remaining activity at 2 mM) [Lim 2005]; EDTA (89% remaining activity at 1 mM, 80% remaining activity at 2 mM) [Lim 2005]; leupeptin (4% remaining activity at 0.010 mM, 1% remaining activity at 0.1 mM) [Lim 2005]; no inhibition with pepstatin A at 0.005 and 0.1 mM [Lim 2005]; PMSF (98% remaining activity at 0.5 mM, 93% remaining activity at 1 mM) [Lim 2005]; trans-epoxysuccinyl-L-leucyl-amido(4-guanidino)butane (E-64, 43% remaining activity at 0.005 mM, 32% remaining activity at 0.020 mM, 2% remaining activity at 0.030 mM) [Lim 2005]
Subunits in Uronema marinum: monomer (1 * 30000, SDS-PAGE, gelatin-SDS-PAGE) [Lim 2005]
Molecular weight in Uronema marinum: 29220 Da (mature protein, calculated from amino acid sequence) [Lim 2005]; 30000 Da (1 * 30000, SDS-PAGE, gelatin-SDS-PAGE) [Lim 2005]; 37120 Da (pro-protein, calculated from amino acid sequence) [Lim 2005]; 38980 Da (prepro-protein, calculated from amino acid sequence) [Lim 2005]
pH optimum in Uronema marinum: 5.5 [Lim 2005]
pH range in Uronema marinum: 3.5-8 [Lim 2005]
Cloning in Uronema marinum: expression in Escherichia coli [Lim 2005]
Names used in Uronema marinum: cathepsin B [Lim 2005]

Protein in Capra aegagrus: hircus [Sharma 2007]
Substrates and products in Capra aegagrus: alpha-N-benzoyl-DL-Arg-beta-naphthylamide + H2O -> alpha-N-benzoyl-DL-Arg + beta-naphthylamine [Sharma 2007]
Source tissue in Capra aegagrus: brain [Sharma 2007]
Temperature optimum in Capra aegagrus: 50 free enzyme [Sharma 2007]; 55 encapsulated enzyme [Sharma 2007]
pH stability in Capra aegagrus: 3.5 7.5 encapsulated enzyme [Sharma 2007]; 4 6.5 free enzyme [Sharma 2007]
Stability in Capra aegagrus: CM-cellulose and 1% CaCl2 concentration for cationic solution and 3% sodium alginate concentration for anionic solution, the encapsulated enzyme can retain about 60-70% of the immobilized activity even after five batch reactions whereas at other concentrations of CM-cellulose (2.0-3.0%), CaCl2 (1.5-2.5%) and sodium alginate (1.0-2.0%), the retention of enzyme activity is less (about 28-50%) [Sharma 2007]; the encapsulated form of enzyme can retain about 60% of its original activity during its reusability for more than five successive batch reactions, the percent-encapsulated activity is about 53% at 4% CM-cellulose concentration, at 4% [Sharma 2007]
Purification in Capra aegagrus: ammonium sulfate fractionation, Sephadex G-100 gel filtration, organomercurial affinity chromatography, and CM-Sephadex C-50 gel filtration [Sharma 2007]
Names used in Capra aegagrus: CatB [Sharma 2007]
KM (mM) in Capra aegagrus: 1.02 alpha-N-benzoyl-DL-Arg-beta-naphthylamide free enzyme [Sharma 2007]; 1.5 2 alpha-N-benzoyl-DL-Arg-beta-naphthylamide encapsulated enzyme [Sharma 2007]
Organic Solvent Stability in Capra aegagrus: Ethanol at 15% (v/v) ethanol immobilized enzyme loses about 40% of its original activity whereas the free form loses almost all the enzyme activity [Sharma 2007]
Temperature Stability [°C] in Capra aegagrus: 50 70 the free enzyme has a half-life of 141.7 min at 50°C and 12.9 min at 70°C, the encapsulated enzyme has a half-life of 1559.2 min at 50°C and 20.8 min at 70°C, the free enzyme loses almost whole of its activity when treated at 60°C for 45 min while the immobilized retains about 25% of its original activity [Sharma 2007]
pH Optimum in Capra aegagrus: 6 6.5 encapsulated enzyme [Sharma 2007]; 6 free enzyme [Sharma 2007]

Protein in Biomphalaria glabrata: CTSB (A7LM75) (Schistosoma mansoni-resistant BS-90, or Salvador strain, and Schistosoma mansoni-susceptible M-line strains) [Myers 2008]
Reaction and mechanism in Biomphalaria glabrata: Hydrolysis of proteins with broad specificity for peptide bonds. Preferentially cleaves -Arg-Arg-/- bonds in small molecule substrates (thus differing from cathepsin L). In addition to being an endopeptidase, shows peptidyl-dipeptidase activity, liberating C-terminal dipeptides (non-active site residue Gln109 and active site Cys115 play an important role in the catalytic mechanism) [Myers 2008]
Natural substrates and products in Biomphalaria glabrata: differential regulation of snail cathepsin B transcript pre- and postparasite exposure, overview [Myers 2008]
Substrates and products in Biomphalaria glabrata: carbobenzoxy-Phe-Arg-7-amido-4-methylcoumarin + H2O -> carbobenzoxy-Phe-Arg + 7-amino-4-methylcoumarin (a fluorogenic substrate) [Myers 2008]
Activators (+) in Biomphalaria glabrata: 3.5fold higher up-regulation of cathepsin B transcript in resistant than in the susceptible snail after Schistosoma mansoni parasite exposure [Myers 2008]
Inhibitors (-) in Biomphalaria glabrata: E-64 [Myers 2008]
Specific activity in Biomphalaria glabrata: resistant snail BS-90 extract: about 21466 fluorescence units released/min/microgram protein compared with the about 6066 fluorescence units released/min/microgram protein for the susceptible M-line snail extract, overview [Myers 2008]
Localisation in Biomphalaria glabrata: lysosome [Myers 2008]
Source tissue in Biomphalaria glabrata: headfoot (anterior region) [Myers 2008]; hepatopancreas (posterior region, main activity) [Myers 2008]; ovotestis (posterior region) [Myers 2008]
Post-translational modification in Biomphalaria glabrata: glycoprotein [Myers 2008]
pH optimum in Biomphalaria glabrata: 6-6.8 (assay at) [Myers 2008]
Temperature optimum in Biomphalaria glabrata: 37 °C (assay at) [Myers 2008]
Cloning in Biomphalaria glabrata: cloning from a hepatopancreas cDNA library of wild-type strain, adult and Schistosoma mansoni-resistant, BS-90 snails, DNA and amino acid sequence determination and analysis, quantitative expression analysis by real-time RT-PCR [Myers 2008]
Names used in Biomphalaria glabrata: CTSB [Myers 2008]; cathepsin B of Biomphalaria glabrata belongs to the C1A family of peptidases [Myers 2008]

Protein in Larimichthys crocea: A0A0F8AU16 [Li 2014]
Substrates and products in Larimichthys crocea: co-incubation of recombinant LycCatB with recombinant Lyc-TR-Ii (invariant chain) leads to an efficient cleavage of recombinant Lyc-TR-Ii; products: (not stated) [Li 2014]; Z-L-Phe-L-Arg 7-amido-4-methylcoumarin + H2O -> Z-L-Phe-L-Arg + 7-amino-4-methylcoumarin [Li 2014]
Expression in Larimichthys crocea: highest expression in spleen (up-regulated) [Li 2014]
Source tissue in Larimichthys crocea: brain [Li 2014]; gill [Li 2014]; heart [Li 2014]; intestine [Li 2014]; kidney [Li 2014]; liver [Li 2014]; skin [Li 2014]; spleen highest expression [Li 2014]
Molecular weight in Larimichthys crocea: 36310 calculated from cDNA [Li 2014]
Cloning in Larimichthys crocea: recombinantly expressed in Pichia pastoris and Escherichia coli [Li 2014]
Names used in Larimichthys crocea: cathepsin B [Li 2014]; LycCatB [Li 2014]
KM (mM) in Larimichthys crocea: 0.04068 Z-L-Phe-L-Arg 7-amido-4-methylcoumarin pH and temperature not specified in the publication [Li 2014]

Protein in Fundulus heteroclitus: Q6XPZ9 [Raldua 2006a]; studied in [Raldua 2006b]
Substrates and products in Fundulus heteroclitus: Z-Arg-Arg-7-amido-4-methylcoumarin + H2O -> Z-Arg-Arg + 7-amino-4-methylcoumarin [Raldua 2006a]; benzyloxycarbonyl-Arg-Arg-7-amido-4-methylcoumarin + H2O -> benzyloxycarbonyl-Arg-Arg + 7-amino-4-methylcoumarin [Raldua 2006b]; yolk protein + H2O -> ? [Raldua 2006b]
Inhibitors (-) in Fundulus heteroclitus: bafilomycin A1 [Raldua 2006a]; bafilomycin A1 (100 nM significantly inhibits activity) [Raldua 2006b]
Localisation in Fundulus heteroclitus: yolk granule [Raldua 2006a]
Source tissue in Fundulus heteroclitus: oocyte [Raldua 2006a]; ovarian follicle [Raldua 2006b]
Molecular weight in Fundulus heteroclitus: 27000 Da (monomer, mature enzyme, SDS-PAGE) [Raldua 2006a]; 36000 Da (monomer, proenzyme, SDS-PAGE) [Raldua 2006a]; 27000 Da (mature enzyme, SDS-PAGE) [Raldua 2006b]; 36000 Da (pro-enzyme, SDS-PAGE) [Raldua 2006b]
Names used in Fundulus heteroclitus: CatB [Raldua 2006a, Raldua 2006b]; cathepsin B [Raldua 2006a]

Protein in Radopholus similis: G8Z9T0 [Li 2015]
Function in Radopholus similis: malfunction (silencing of cathepsin B significantly inhibits the development and hatching of Radopholus similis and greatly reduces its pathogenicity) [Li 2015]; physiological function (cathepsin B is essential for the development and pathogenesis of the plant parasitic nematode Radopholus similis) [Li 2015]
Source tissue in Radopholus similis: egg [Li 2015]; esophageal gland [Li 2015]; gonad [Li 2015]; intestine [Li 2015]; expression is the highest in females, followed by juveniles and eggs, and is the lowest in males [Li 2015]; testis [Li 2015]
Subunits in Radopholus similis: x * 55000, SDS-PAGE [Li 2015]
Molecular weight in Radopholus similis: 55000 Da (SDS-PAGE) [Li 2015]
pH optimum in Radopholus similis: 6 [Li 2015]
pH range in Radopholus similis: 5-7 (pH 5.0: about 45% of maximal activity, pH 7.0: about 10% of maximal activity) [Li 2015]
Temperature optimum in Radopholus similis: 40 °C [Li 2015]
Temperature range in Radopholus similis: 35-45 °C (35°C: about 70% of maximal activity, 45°C: about 25% of maximal activity) [Li 2015]
Cloning in Radopholus similis: expression in Escherichia coli BL21(DE3) [Li 2015]

Protein in Heliocidaris crassispina: studied in [Okada 1990]
Natural substrates and products in Heliocidaris crassispina: Proteins + H2O -> ? [Okada 1990]
Substrates and products in Heliocidaris crassispina: benzyloxycarbonyl-Arg-Arg-4-methylcoumarin 7-amide + H2O -> benzyloxycarbonyl-Arg-Arg + 7-amino-4-methylcoumarin [Okada 1990]; benzyloxycarbonyl-Phe-Arg-4-methylcoumarin-7-amide -> benzyloxycarbonyl-Phe-Arg + 7-amino-4-methylcoumarin [Okada 1990]
Inhibitors (-) in Heliocidaris crassispina: iodoacetic acid [Okada 1990]; leupeptin [Okada 1990]; phenylmethanesulfonyl fluoride (27-33% inhibition at 0.5 mM) [Okada 1990]
KM in Heliocidaris crassispina: 0.032 mM for benzyloxycarbonyl-Arg-Arg-4-methylcoumaryl-7-amide [Okada 1990]
Specific activity in Heliocidaris crassispina: 0.0667 µmol/min/mg (benzyloxycarbonyl-Arg-Arg-4-methylcoumaryl-7-amide as substrate) [Okada 1990]
Localisation in Heliocidaris crassispina: yolk granule (of sea urchin eggs, in lysosomal cytoplasmic organelles) [Okada 1990]
Source tissue in Heliocidaris crassispina: egg [Okada 1990]
Molecular weight in Heliocidaris crassispina: 22000 Da (gel filtration) [Okada 1990]
pH optimum in Heliocidaris crassispina: 5.5 [Okada 1990]
Thermal stability in Heliocidaris crassispina: 40 °C (10% loss of activity within 10 min) [Okada 1990]

Protein in Procambarus clarkii: studied in [Dai 2016]
Function in Procambarus clarkii: physiological function the enzyme might play an important role in defending against the pathogenes infection [Dai 2016]
Expression in Procambarus clarkii: after lipopolysaccharide challenge, the expression levels of PcCTSB are up-regulated significantly at different time points compared with control (up-regulated) [Dai 2016]
Localisation in Procambarus clarkii: lysosome [Dai 2016]
Source tissue in Procambarus clarkii: gill [Dai 2016]; gut low activity [Dai 2016]; hemocyte [Dai 2016]; hepatopancreas [Dai 2016]; muscle low activity [Dai 2016]; stomach low activity [Dai 2016]
Molecular weight in Procambarus clarkii: 36400 calculated from sequence [Dai 2016]
pI in Procambarus clarkii: calculated from sequence 7.02 [Dai 2016]
Cloning in Procambarus clarkii: expressed in Escherichia coli [Dai 2016]
Names used in Procambarus clarkii: PcCTSB [Dai 2016]

Protein in Hemicentrotus pulcherrimus: studied in [Okada 1990]
Natural substrates and products in Hemicentrotus pulcherrimus: Proteins + H2O -> ? [Okada 1990]
Substrates and products in Hemicentrotus pulcherrimus: benzyloxycarbonyl-Arg-Arg-4-methylcoumarin 7-amide + H2O -> benzyloxycarbonyl-Arg-Arg + 7-amino-4-methylcoumarin [Okada 1990]; benzyloxycarbonyl-Phe-Arg-4-methylcoumarin-7-amide -> benzyloxycarbonyl-Phe-Arg + 7-amino-4-methylcoumarin [Okada 1990]
Inhibitors (-) in Hemicentrotus pulcherrimus: iodoacetic acid [Okada 1990]; leupeptin [Okada 1990]; phenylmethanesulfonyl fluoride (27-33% inhibition at 0.5 mM) [Okada 1990]
KM in Hemicentrotus pulcherrimus: 0.006 mM for benzyloxycarbonyl-Arg-Arg-4-methylcoumaryl-7-amide [Okada 1990]
Localisation in Hemicentrotus pulcherrimus: yolk granule (of sea urchin eggs, in lysosomal cytoplasmic organelles) [Okada 1990]
Source tissue in Hemicentrotus pulcherrimus: egg [Okada 1990]
Molecular weight in Hemicentrotus pulcherrimus: 29000 Da (gel filtration) [Okada 1990]
pH optimum in Hemicentrotus pulcherrimus: 5.3-5.5 [Okada 1990]
Thermal stability in Hemicentrotus pulcherrimus: 40 °C (40% loss of activity within 10 min) [Okada 1990]

Protein in Danio rerio: ctsba (Q6PH75) [Eykelbosh 2010]; studied in [Langdon 2016]
Substrates and products in Danio rerio: N-benzyloxycarbonyl-Arg-Arg-4-methyl-7-amidocoumarin + H2O -> N-benzyloxycarbonyl-Arg-Arg + 4-methyl-7-aminocoumarin [Eykelbosh 2010]
Activators (+) in Danio rerio: serum-starvation increases cathepsin B-like activation in zebrafish follicles, not due to an increase in gene expression. No effects on cathepsin B activity by human chorionic gonadotropin and 17beta-estradiol [Eykelbosh 2010]
Inhibitors (-) in Danio rerio: CA-074-Me [Eykelbosh 2010]; No effects on cathepsin B activity by human chorionic gonadotropin and 17beta-estradiol [Eykelbosh 2010]
Function in Danio rerio: physiological function (cathepsin B is involved in the regulation of apoptosis during serum-starvation in teleost follicles. Cathepsin B may play a role in the activation of the executioner caspase-3) [Eykelbosh 2010]; physiological function (role for maternal Ctsba in dorsoventral patterning and morphogenesis. Ctsba is required in distinct developmental processes to promote epiboly progression through modulation of the YCL cytoskeleton and promotes dorsoventral axial patterning upstream of BMP signaling. The role for Ctsba in morphogenesis is complex because Ctsba has BMP-dependent functions in DV patterning and probably also convergent-extension cell movements, but it also has BMP-independent functions necessary for the cytoskeletal organization underlying epiboly. Ctsba might modulate the ECM, regulate Ints6 or transcription factors such as Pou5f3, which have similar patterning and epiboly defects, or modulate other components to regulate early morphogenesis and epiboly) [Langdon 2016]
Localisation in Danio rerio: lysosome [Eykelbosh 2010, Langdon 2016]
Source tissue in Danio rerio: vitelline gland [Eykelbosh 2010]
pH optimum in Danio rerio: 6 (assay at) [Eykelbosh 2010]
Temperature optimum in Danio rerio: 28 °C (assay at) [Eykelbosh 2010]
Names used in Danio rerio: cathepsin Ba [Langdon 2016]

Protein in Oreochromis niloticus: A0A2U8JGA6 [Liang 2018]
Substrates and products in Oreochromis niloticus: benzyloxycarbonyl-Arg-Arg-4-methyl-7-coumarylamide + H2O -> ? [Liang 2018]
Function in Oreochromis niloticus: physiological function (the enzyme is likely to be involved in the immune reaction) [Liang 2018]
Post-translational modification in Oreochromis niloticus: glycoprotein (the purified recombinant protein exhibiting the hydrolysis activity lacks the N-glycosylation site suggesting that the N-glycosylation site may have no obvious relation to the enzyme activity) [Liang 2018]
Subunits in Oreochromis niloticus: x * 36191, calculated from sequence [Liang 2018]
Molecular weight in Oreochromis niloticus: 36191 Da (calculated from sequence) [Liang 2018]
pH optimum in Oreochromis niloticus: 5.4 [Liang 2018]
pH range in Oreochromis niloticus: 5-6 (pH 5.0: 82% of maximal activity, pH 6.0: 80% of maximal activity) [Liang 2018]
Temperature optimum in Oreochromis niloticus: 42 °C [Liang 2018]
Temperature range in Oreochromis niloticus: 30-50 °C (30°C: about 70% of maximal activity, 50°C: about 80% of maximal activity) [Liang 2018]
pI in Oreochromis niloticus: 5.75 [Liang 2018]
Names used in Oreochromis niloticus: CatB [Liang 2018]

Protein in Dorytheuthis bleekeri: squid [Inaba 1976]
Natural substrates and products in Dorytheuthis bleekeri: Proteins + H2O -> ? [Inaba 1976]
Substrates and products in Dorytheuthis bleekeri: benzoyl-DL-Arg-beta-naphthylamide + H2O -> benzoyl-DL-Arg + beta-naphthylamine [Inaba 1976]; benzoyl-DL-argininamide + H2O -> benzoyl-DL-arginine + NH3 [Inaba 1976]; N,N-dimethyl hemoglobin + H2O -> hydrolyzed N,N-dimethyl hemoglobin [Inaba 1976]
KM in Dorytheuthis bleekeri: 1.25 mM for benzoyl-DL-Arg-beta-naphthylamide [Inaba 1976]
Source tissue in Dorytheuthis bleekeri: liver [Inaba 1976]
Molecular weight in Dorytheuthis bleekeri: 13600 Da (gel filtration) [Inaba 1976]
pH optimum in Dorytheuthis bleekeri: 4.2-4.7 [Inaba 1976]
Thermal stability in Dorytheuthis bleekeri: 30-50 °C (stable for 60 min, activity rapidly lost at higher temperatures) [Inaba 1976]
Storage in Dorytheuthis bleekeri: -20°C, 1 month, stable [Inaba 1976]

Protein in Toxoplasma gondii: studied in [Que 2002]
Substrates and products in Toxoplasma gondii: pro-rhoptry protein 2 + H2O -> rhoptry protein 2 + propeptide [Que 2002]
Inhibitors (-) in Toxoplasma gondii: PRT2005 (commercial peptidyl ketone inhibitors, Prototek, 50% inhibition at less than 0.001 mM) [Que 2002]; PRT2253 (commercial peptidyl ketone inhibitors, Prototek, 50% inhibition at less than 0.001 mM) [Que 2002]
Localisation in Toxoplasma gondii: rhoptry (secretory organelle) [Que 2002]
Post-translational modification in Toxoplasma gondii: glycoprotein (sequence contains two putative glycosilation sites) [Que 2002]; proteolytic modification (sequence contains a prepropeptide region) [Que 2002]
Subunits in Toxoplasma gondii: x * 62200, preproenzyme, x * 32400, mature enzyme, calculated from amino acid sequence [Que 2002]
Molecular weight in Toxoplasma gondii: 32400 Da (x * 62200, preproenzyme, x * 32400, mature enzyme, calculated from amino acid sequence) [Que 2002]; 62200 Da (x * 62200, preproenzyme, x * 32400, mature enzyme, calculated from amino acid sequence) [Que 2002]
Names used in Toxoplasma gondii: toxopain-1 [Que 2002]

Protein in Haemonchus contortus: CYS-1 (O44396) [De Vries 2009]
Inhibitors (-) in Haemonchus contortus: cystatin (binding sequence is FFEYDGVVSGGPYLGK, by mass spectrometric analysis) [De Vries 2009]; E64 [De Vries 2009]
Localisation in Haemonchus contortus: extracellular (the enzyme is secereted) [De Vries 2009]
Subunits in Haemonchus contortus: x * 43000, SDS-PAGE [De Vries 2009]
Molecular weight in Haemonchus contortus: 43000 Da (x * 43000, SDS-PAGE) [De Vries 2009]
Purification in Haemonchus contortus: native enzyme from sheep feaces by cystatin affinity chromatography or by affinity chromatography on a resin with immobilized recombinant Cooperia punctata Cp-ASP-1a protein, expressed in Escherichia coli [De Vries 2009]
Application in Haemonchus contortus: the purified AC-5 is usel for vaccination of lambs against Haemonchus contortus infection [De Vries 2009]
Names used in Haemonchus contortus: AC-5 [De Vries 2009]; cathepsin B-like AC-5 [De Vries 2009]; cathepsin B-like cysteine protease [De Vries 2009]

Protein in Bombyx mori: studied in [Lee 2009]
Function in Bombyx mori: malfunction (BmCatB RNAi treatment results in an arrest of the larval-pupal transformation. RNAi-mediated BmCatB knockdown sustains the expression of BmCatD during the larval-pupal transformation. On the other hand, when BmCatD is inhibited via RNAi, the expression of BmCatB is upregulated) [Lee 2009]; physiological function (BmCatB is involved in the programmed cell death of the fat body during metamorphosis, and CatB and CatD contribute to the metamorphosis) [Lee 2009]
Expression in Bombyx mori: up-regulated (when BmCatD is inhibited via RNAi, the expression of BmCatB is upregulated) [Lee 2009]
Localisation in Bombyx mori: lysosome [Lee 2009]
Source tissue in Bombyx mori: fat body (primarily, expression profile of cathepsin B in the fat body during metamorphosis, overview. CatB shows a high expression level during the larval-pupal transformation) [Lee 2009]
Variants in Bombyx mori: BmCatB RNAi treatment results in an arrest of the larval-pupal transformation. RNAi-mediated BmCatB knockdown sustains the expression of BmCatD during the larval-pupal transformation. On the other hand, when BmCatD is inhibited via RNAi, the expression of BmCatB is upregulated, overview [Lee 2009]
Cloning in Bombyx mori: CatB DNA and amino acid sequence determination and analysis, recombinant expression in Spodoptera frugiperda cell line Sf9 using the baculovirus expression vector system with the Autographa californica nucleopolyhedrovirus [Lee 2009]
Purification in Bombyx mori: recombinant CatB from Sf9 insect cells [Lee 2009]
Names used in Bombyx mori: CatB [Lee 2009]

Protein in Hysterothylacium aduncum: studied in [Malagon 2010]
Substrates and products in Hysterothylacium aduncum: no activity with benzyloxycarbonyl-L-Phe-L-Arg-7-amido-4-methylcoumarin [Malagon 2010]; Nalpha-benzyloxycarbonyl-L-Arg-L-Arg-7-amido-4-methylcoumarin + H2O -> Nalpha-benzyloxycarbonyl-L-Arg-L-Arg + 7-amino-4-methylcoumarin [Malagon 2010]
Inhibitors (-) in Hysterothylacium aduncum: E-64 (i.e. L-trans-epoxysuccinyl-leucylamido-(4-guanidino)-butane, irreversible inhibitor) [Malagon 2010]
Function in Hysterothylacium aduncum: physiological function (cathepsin B is involved in cuticle renewal) [Malagon 2010]
Expression in Hysterothylacium aduncum: down-regulated (cathepsin B activity decreassd after developmental stage M4, returning to its initial level) [Malagon 2010]; up-regulated (the start of cultivation during in vitro development leads to 1.8fold increased activity) [Malagon 2010]
Source tissue in Hysterothylacium aduncum: larva [Malagon 2010]
pH optimum in Hysterothylacium aduncum: 7-7.5 [Malagon 2010]
pH range in Hysterothylacium aduncum: 5-8 [Malagon 2010]

Protein in Cristaria plicata: F6MIV7 [Yi 2018]
Expression in Cristaria plicata: up-regulated (the transcripts of CpCathB are increased in hemocytes and hepatopancreas from mussels after Aeromonas hydrophila challenge) [Yi 2018]
Source tissue in Cristaria plicata: adductor [Yi 2018]; gill [Yi 2018]; hemocyte (the CpCathB protein has a higher expression in hepatopancreas and mantle and a lower level in hemocytes) [Yi 2018]; hepatopancreas (the CpCathB protein has a higher expression in hepatopancreas and mantle and a lower level in hemocytes) [Yi 2018]; mantle (of healthy mussels. The CpCathB protein has a higher expression in hepatopancreas and mantle and a lower level in hemocytes) [Yi 2018]
Molecular weight in Cristaria plicata: 38550 Da (calculation from sequence, the deduced CpCathB protein is encoded as a preproenzyme with 347 amino acid residues and predicted molecular weight of 38550) [Yi 2018]
Cloning in Cristaria plicata: the recombinant CpCathB is expressed in the Escherichia coli Rosetta-gami (DE3) strain [Yi 2018]
Names used in Cristaria plicata: CpCathB [Yi 2018]

Protein in Sinonovacula constricta: R4MY40 [Niu 2013]
Expression in Sinonovacula constricta: up-regulated (after infection with Vibrio anguillarum, the expression of the cathepsin B gene shows a significant up-regulation in the liver and mantle tissues at 8 h after infection) [Niu 2013]; up-regulated (highest expression in liver) [Niu 2013]
Source tissue in Sinonovacula constricta: foot [Niu 2013]; gill [Niu 2013]; gonad [Niu 2013]; mantle [Niu 2013]; siphon [Niu 2013]
Names used in Sinonovacula constricta: cathepsin B [Niu 2013]

Protein in Paralichthys olivaceus: Q68J69 (Japanese flounders, gene PoCatB) [Zhang 2008]
Natural substrates and products in Paralichthys olivaceus: cathepsin B is a lysosomal cysteine protease of the papain-like enzyme family with multiple biological functions [Zhang 2008]
Activators (+) in Paralichthys olivaceus: the enzyme expression is induced by virus, e.g. Scophthalmus maximus rhabdovirus, SMRV, or UV-inactivated grass carp hemorrhage virus, GCHV, by poly I:C, and lipopolysaccharide, overview. SMRV upregulation takes place predominantly in spleen, head kidney, posterior kidney, intestine, gill, and muscle [Zhang 2008]
Post-translational modification in Paralichthys olivaceus: glycoprotein (the enzyme contains a conserved glycosylation site) [Zhang 2008]
Subunits in Paralichthys olivaceus: the enzyme contains an N-terminal signal peptide, cysteine protease active sites, the occluding loop segment and a glycosylation site, all of which are conserved in the cathepsin B family [Zhang 2008]
Cloning in Paralichthys olivaceus: gene PoCatB, cDNA is isolated from flounder embryonic cells treated with UV-inactivated grass carp hemorrhage virus, DNA and amino acid sequence determination and analysis [Zhang 2008]
Names used in Paralichthys olivaceus: CatB [Zhang 2008]; cathepsin B is a lysosomal cysteine protease of the papain-like enzyme family [Zhang 2008]

References:
[Okada 1990] Okada, Y.; Yokota, Y. Purification and properties of cathepsin B from sea urchin eggs (1990), Comp. Biochem. Physiol. B, 96, 381-386.
[Inaba 1976] Inaba, T.; Shindo, N.; Fujii, M. Purification of cathepsin B from squid liver (1976), Agric. Biol. Chem., 40, 1159-1165.
[Que 2002] Que, X.; Ngo, H.; Lawton, J.; Gray, M.; Liu, Q.; Engel, J.; Brinen, L.; Ghosh, P.; Joiner, K.A.; Reed, S.L. The cathepsin B of Toxoplasma gondii, toxopain-1, is critical for parasite invasion and rhoptry protein processing (2002), J. Biol. Chem., 277, 25791-25797.
[Raldua 2006a] Raldua, D.; Fabra, M.; Bozzo, M.G.; Weber, E.; Cerda, J. Cathepsin B-mediated yolk protein degradation during killifish oocyte maturation is blocked by an H+-ATPase inhibitor: effects on the hydration mechanism (2006), Am. J. Physiol. Regul. Integr. Comp. Physiol., 290, R456-R466.
[Lim 2005] Lim, S.U.; Seo, J.S.; Kim, M.S.; Ahn, S.J.; Jeong, H.D.; Kim, K.H.; Park, N.G.; Kim, J.K.; Chung, J.K.; Lee, H.H. Molecular cloning and characterization of cathepsin B from a scuticociliate, Uronema marinum (2005), Comp. Biochem. Physiol. B Biochem. Mol. Biol., 142, 283-292.
[Raldua 2006b] Raldua, D.; Fabra, M.; Bozzo, M.G.; Weber, E.; Cerda, J. Cathepsin B-mediated yolk protein degradation during killifish oocyte maturation is blocked by an H+-ATPase inhibitor: effects on the hydration mechanism (2006), Am. J. Physiol., 290, R456-R466.
[Sharma 2007] Sharma, S.; Mittal, A.; Gupta, V.K.; Singh, H. Improved stabilization of microencapsulated cathepsin B in harsh conditions (2007), Enzyme Microb. Technol., 40, 337-342.
[Zhang 2008] Zhang, F.T.; Zhang, Y.B.; Chen, Y.D.; Zhu, R.; Dong, C.W.; Li, Y.Y.; Zhang, Q.Y.; Gui, J.F. Expressional induction of Paralichthys olivaceus cathepsin B gene in response to virus, poly I:C and lipopolysaccharide (2008), Fish Shellfish Immunol., 25, 542-549.
[Myers 2008] Myers, J.; Ittiprasert, W.; Raghavan, N.; Miller, A.; Knight, M. Differences in cysteine protease activity in Schistosoma mansoni-resistant and -susceptible Biomphalaria glabrata and characterization of the hepatopancreas cathepsin B full-length cDNA (2008), J. Parasitol., 94, 659-668.
[Eykelbosh 2010] Eykelbosh, A.J.; Van Der Kraak, G. A role for the lysosomal protease cathepsin B in zebrafish follicular apoptosis (2010), Comp. Biochem. Physiol. A, 156, 218-223.
[Lee 2009] Lee, K.S.; Kim, B.Y.; Choo, Y.M.; Yoon, H.J.; Kang, P.D.; Woo, S.D.; Sohn, H.D.; Roh, J.Y.; Gui, Z.Z.; Je, Y.H.; Jin, B.R. Expression profile of cathepsin B in the fat body of Bombyx mori during metamorphosis (2009), Comp. Biochem. Physiol. B, 154, 188-194.
[De Vries 2009] De Vries, E.; Bakker, N.; Krijgsveld, J.; Knox, D.P.; Heck, A.J.; Yatsuda, A.P. An AC-5 cathepsin B-like protease purified from Haemonchus contortus excretory secretory products shows protective antigen potential for lambs (2009), Vet. Res., 40, 41.
[Malagon 2010] Malagon, D.; Díaz-Lopez, M.; Benítez, R.; Adroher, F. Cathepsin B- and L-like cysteine protease activities during the in vitro development of Hysterothylacium aduncum (Nematoda: Anisakidae), a worldwide fish parasite (2010), Parasitol. Int., 59, 89-92.
[Han 2011] Han, Y.P.; Li, Z.Y.; Li, B.C.; Sun, X.; Zhu, C.C.; Ling, X.T.; Zheng, H.Q.; Wu, Z.D.; Lv, Z.Y. Molecular cloning and characterization of a cathepsin B from Angiostrongylus cantonensis (2011), Parasitol. Res., 109, 369-378.
[Niu 2013] Niu, D.; Jin, K.; Wang, L.; Sun, F.; Li, J. Identification of cathepsin B in the razor clam Sinonovacula constricta and its role in innate immune responses (2013), Dev. Comp. Immunol., 41, 94-99.
[Li 2014] Li, M.; Li, Q.; Yang, Z.; Hu, G.; Li, T.; Chen, X.; Ao, J. Identification of cathepsin B from large yellow croaker (Pseudosciaena crocea) and its role in the processing of MHC class II-associated invariant chain (2014), Dev. Comp. Immunol., 45, 313-320.
[Yi 2018] Yi, P.; Hu, X.; Hu, B.; Wen, C.; Li, Z. Identification and expression of cathepsin B from the freshwater mussel Cristaria plicata (2018), Comp. Biochem. Physiol. B, 225, 21-28 .
[Langdon 2016] Langdon, Y.G.; Fuentes, R.; Zhang, H.; Abrams, E.W.; Marlow, F.L.; Mullins, M.C. Split top a maternal cathepsin B that regulates dorsoventral patterning and morphogenesis (2016), Development, 143, 1016-1028 .
[Dai 2016] Dai, L.S.; Sun, Y.; Sun, Y.X.; Zhu, B.J.; Liu, C.L. Characterization and function of a cathepsin B in red crayfish (Procambarus clarkii) following lipopolysaccharide challenge (2016), Fish Shellfish Immunol., 56, 162-168 .
[Liang 2018] Liang, F.R.; He, H.S.; Zhang, C.W.; Xu, X.M.; Zeng, Z.P.; Yuan, J.P.; Hong, Y.H.; Wang, J.H. Molecular cloning and functional characterization of cathepsin B from Nile tilapia (Oreochromis niloticus) (2018), Int. J. Biol. Macromol., 116, 71-83 .
[Li 2015] Li, Y.; Wang, K.; Xie, H.; Wang, D.W.; Xu, C.L.; Huang, X.; Wu, W.J.; Li, D.L. Cathepsin B cysteine proteinase is essential for the development and pathogenesis of the plant parasitic nematode Radopholus similis (2015), Int. J. Biol. Sci., 11, 1073-1087 .